Reaction: 2-Oxoglutarate + NAD+ + Coenzyme A <-> Succinyl-CoA + CO2 + NADH (SABIO-RK)

Homo sapiens: dihydrolipoyl dehydrogenase (EC 1.2.4.2 2.3.1.61 1.8.1.4).
  - 2-Oxoglutarate + NAD+ + Coenzyme A => Succinyl-CoA + CO2 + NADH; rate law Hill Cooperativity; recombinant; pH 7.5, 37 °C; concentration(unknown compound) 5.2e-07 M, kcat 30 s^-1, concentration(2-Oxoglutarate) 0 to 0.002 M, Hill coefficient(2-Oxoglutarate) 0.92 ± 0.08, concentration(NAD+) 0.005 M, kcat/Km(2-Oxoglutarate) 2e+05 M^-1 s^-1, S_half(2-Oxoglutarate) 0.00015 ± 2e-05 M, Vmax 0.000131 ± 1.233e-05 mol s^-1 g^-1, concentration(Coenzyme A) 0.0001 to 0.0002 M, concentration(unknown compound) 4.6e-08 M, concentration(Thiamine diphosphate) 0.0005 M, concentration(unknown compound) 6e-07 M